Organism: Crocosphaera subtropica (strain ATCC 51142 / BH68) (Cyanothece sp. (strain ATCC 51142))

Sub-pathway: dimethylallyl diphosphate from (2E)-4-hydroxy-3-methylbutenyl diphosphate
Step 1 of 1: 4-hydroxy-3-methylbut-2-enyl diphosphate reductase, gene ispH (cce_1108), UniProt B1WTZ2, EC 1.17.7.4
  isopentenyl diphosphate + 2 oxidized [2Fe-2S]-[ferredoxin] + H2O = (2E)-4-hydroxy-3-methylbut-2-enyl diphosphate + 2 reduced [2Fe-2S]-[ferredoxin] + 2 H(+) [RHEA:24488]
  dimethylallyl diphosphate + 2 oxidized [2Fe-2S]-[ferredoxin] + H2O = (2E)-4-hydroxy-3-methylbut-2-enyl diphosphate + 2 reduced [2Fe-2S]-[ferredoxin] + 2 H(+) [RHEA:24825]
  Cofactors: [4Fe-4S] cluster
  Function: Catalyzes the conversion of 1-hydroxy-2-methyl-2-(E)-butenyl 4-diphosphate (HMBPP) into a mixture of isopentenyl diphosphate (IPP) and dimethylallyl diphosphate (DMAPP). Acts in the terminal step of the DOXP/MEP pathway for isoprenoid precursor biosynthesis.
  Evidence for the pathway: by sequence model

Pathway: dimethylallyl diphosphate biosynthesis (isoprenoid biosynthesis) in Crocosphaera subtropica (strain ATCC 51142 / BH68) (Cyanothece sp. (strain ATCC 51142)).
